Pathway: peptidoglycan biosynthesis
Organism: Acidothermus cellulolyticus (strain ATCC 43068 / DSM 8971 / 11B)

Class: Cell wall biogenesis

Member: Phospho-N-acetylmuramoyl-pentapeptide-transferase, gene mraY (Acel_1007), UniProt A0LTM0, EC 2.7.8.13
  UDP-N-acetyl-alpha-D-muramoyl-L-alanyl-gamma-D-glutamyl-meso-2,6-diaminopimeloyl-D-alanyl-D-alanine + di-trans,octa-cis-undecaprenyl phosphate = di-trans,octa-cis-undecaprenyl diphospho-N-acetyl-alpha-D-muramoyl-L-alanyl-D-glutamyl-meso-2,6-diaminopimeloyl-D-alanyl-D-alanine + UMP [RHEA:28386]
  Cofactors: Mg(2+)
  Location: Cell membrane; Multi-pass membrane protein
  Evidence for the pathway: by sequence model
Member: UDP-N-acetylmuramate--L-alanine ligase, gene murC (Acel_1011), UniProt A0LTM4, EC 6.3.2.8
  UDP-N-acetyl-alpha-D-muramate + L-alanine + ATP = UDP-N-acetyl-alpha-D-muramoyl-L-alanine + ADP + phosphate + H(+) [RHEA:23372]
  Location: Cytoplasm
  Evidence for the pathway: by sequence model
Member: UDP-N-acetylglucosamine--N-acetylmuramyl-(pentapeptide) pyrophosphoryl-undecaprenol N-acetylglucosamine transferase, gene murG (Acel_1010), UniProt A0LTM3, EC 2.4.1.227
  di-trans,octa-cis-undecaprenyl diphospho-N-acetyl-alpha-D-muramoyl-L-alanyl-D-glutamyl-meso-2,6-diaminopimeloyl-D-alanyl-D-alanine + UDP-N-acetyl-alpha-D-glucosamine = di-trans,octa-cis-undecaprenyl diphospho-[N-acetyl-alpha-D-glucosaminyl-(1->4)]-N-acetyl-alpha-D-muramoyl-L-alanyl-D-glutamyl-meso-2,6-diaminopimeloyl-D-alanyl-D-alanine + UDP + H(+) [RHEA:31227]
  Location: Cell membrane; Peripheral membrane protein; Cytoplasmic side
  Evidence for the pathway: by sequence model
Member: Glutamate racemase, gene murI (Acel_1686), UniProt A0LVJ8, EC 5.1.1.3
  L-glutamate = D-glutamate [RHEA:12813]
  Evidence for the pathway: by sequence model
